# CT receptor
Class: G protein-coupled receptor
Family: Calcitonin receptors
Genes: human CALCR; mouse Calcr; rat Calcr

Ligands:
Endogenous: calcitonin [CALCA] (agonist, full agonist, selective; pEC50 9.0-11.2; human; PMID 15692146, 7588285, 11023820, 12565884, 10342886, 11033437)
Endogenous: α-CGRP [CALCA] (agonist, full agonist; pEC50 6.2-8.4; human; PMID 15692146, 11023820, 9487987, 14722252)
Endogenous: β-CGRP [CALCB] (agonist, full agonist; pEC50 7.2; human; PMID 15692146)
Endogenous: adrenomedullin [ADM] (agonist, full agonist; pEC50 6.7-7.7; human; PMID 15692146, 12565884)
Endogenous: adrenomedullin 2/intermedin [ADM2] (agonist, full agonist; pEC50 6.5; human; PMID 15692146)
Endogenous: amylin [IAPP] (agonist, full agonist; pEC50 8.0-9.2; human; PMID 9487987, 10342886, 24169554)
Approved drug: calcitonin (salmon) (agonist, full agonist; pEC50 7.6-11.1; human; PMID 14623894, 7769107, 7588285, 8828514)
Approved drug: pramlintide (agonist; pEC50 8.3; human; PMID 24169554)
KBP-066 (agonist; human; PMID 31992608)
KBP-088 (agonist; pEC50 8.4; human; PMID 26908506)
NN1213 (agonist; pEC50 8.3; human; PMID 38960379)
NN1213 (agonist; pEC50 7.0; rat; PMID 38960379)
[125I]calcitonin (agonist, full agonist; pKd 9.0-10.0; human)
[125I]calcitonin  (salmon) (agonist, full agonist; pKd 10.0; human)
amylin [Iapp|Iapp] (agonist, full agonist; pEC50 7.0-9.5; human; PMID 15692146, 9487987, 11033437)
cagrilintide (agonist, non-selective; pIC50 9.6; human; PMID 34288673)
cagrilintide (agonist, non-selective; pEC50 9.5; human; PMID 34288673)
davalintide (agonist; pEC50 8.3; human; PMID 26908506)
AC187 (antagonist; pKB 7.2; human; PMID 15692146)
calcitonin-(8-32) (salmon) (antagonist; pKB 8.2; human; PMID 15692146)
calcitonin-(8-32) (salmon) (antagonist; pKi 8.2; human; PMID 15692146)

Rank order of potency: calcitonin ≥ amylin, α-CGRP, β-CGRP > adrenomedullin, adrenomedullin 2/intermedin (Human)
Rank order of potency: calcitonin ≥ amylin, α-CGRP, β-CGRP > adrenomedullin, adrenomedullin 2/intermedin (Mouse)
Rank order of potency: calcitonin ≥ amylin, α-CGRP, β-CGRP > adrenomedullin, adrenomedullin 2/intermedin (Rat)